4-hydroxy-3-methylbut-2-en-1-yl diphosphate synthase (ferredoxin), chloroplastic (ISPG, UniProt F4K0E8)

Organism: Arabidopsis thaliana
EC: 1.17.7.1

Function:
Enzyme of the plastid non-mevalonate pathway for isoprenoid biosynthesis that converts 2-C-methyl-D-erythritol 2,4-cyclodiphosphate (ME-2,4cPP) into 1-hydroxy-2-methyl-2-(E)-butenyl 4-diphosphate. Is essential for chloroplast development and required for the salicylic acid (SA)-mediated disease resistance to biotrophic pathogens.

Reactions catalysed:
 2-C-Methyl-D-erythritol-2,4-cyclodiphosphate + Hydrogen Ion => 1-Hydroxy-2-methyl-2-butenyl 4-diphosphate + 2 2Fe-2S + Water